Causal activity model. Organism: Homo sapiens.

1. protein serine/threonine kinase activity, enabled by MTOR [direct assay: PMID 18372248]
   input: AKT1S1 [PMID 18372248]
   occurs in: lysosomal membrane [PMID 31601764]
   part of: TORC1 signaling (part of cellular response to insulin stimulus) [PMID 18372248]
   directly negatively regulates (-) step 3 (AKT1S1 protein serine/threonine kinase inhibitor activity) [direct assay: PMID 18372248]

2. protein serine/threonine kinase activity, enabled by AKT1 [direct assay: PMID 17386266]
   input: AKT1S1 [PMID 17386266]
   part of: positive regulation of TORC1 signaling (part of cellular response to insulin stimulus) [PMID 17386266]
   directly negatively regulates (-) step 3 (AKT1S1 protein serine/threonine kinase inhibitor activity) [direct assay: PMID 17386266]

3. protein serine/threonine kinase inhibitor activity, enabled by AKT1S1 [direct assay: PMID 17386266, PMID 29236692]
   input: MTOR [PMID 17386266, PMID 29236692]
   part of: negative regulation of TORC1 signaling [PMID 17386266]
   directly negatively regulates (-) step 8 (MTOR protein serine/threonine kinase activity) [direct assay: PMID 17386266, PMID 29236692]; step 4 (MTOR protein serine/threonine kinase activity) [direct assay: PMID 17386266, PMID 29236692]

4. protein serine/threonine kinase activity, enabled by MTOR [direct assay: PMID 12087098, PMID 29750193]
   input: RPS6KB2 [PMID 12087098, PMID 29750193]; RPS6KB1 [PMID 29750193]
   occurs in: lysosomal membrane [PMID 30956113]
   part of: TORC1 signaling (part of cellular response to nutrient levels) [PMID 12087098]
   directly positively regulates (+) step 6 (RPS6KB2 protein serine/threonine kinase activity) [direct assay: PMID 12087098, PMID 29750193]; step 5 (RPS6KB1 protein serine/threonine kinase activity) [direct assay: PMID 12087098, PMID 29750193]

5. protein serine/threonine kinase activity, enabled by RPS6KB1 [direct assay: PMID 1922062]
   input: RPS6 [PMID 1922062]
   part of: positive regulation of translational initiation [PMID 1922062]
   directly positively regulates (+) step 7 (RPS6 structural constituent of ribosome) [direct assay: PMID 1922062]

6. protein serine/threonine kinase activity, enabled by RPS6KB2 [direct assay: PMID 29750193]
   input: RPS6 [PMID 29750193]
   part of: positive regulation of translational initiation [PMID 29750193]
   directly positively regulates (+) step 7 (RPS6 structural constituent of ribosome) [direct assay: PMID 29750193]

7. structural constituent of ribosome, enabled by RPS6 [direct assay: PMID 34314702, PMID 8706699]
   occurs in: cytosolic ribosome [PMID 8706699]
   part of: cytoplasmic translation [PMID 34314702, PMID 8706699]

8. protein serine/threonine kinase activity, enabled by MTOR [direct assay: PMID 29750193]
   input: EIF4EBP1 [PMID 29750193]
   occurs in: lysosomal membrane [PMID 30956113]
   part of: positive regulation of translational initiation (part of TORC1 signaling (part of cellular response to nutrient levels)) [PMID 29750193]
   directly negatively regulates (-) step 9 (EIF4EBP1 translation repressor activity) [direct assay: PMID 29750193]

9. translation repressor activity, enabled by EIF4EBP1 [direct assay: PMID 22578813]
   input: EIF4E [PMID 22578813]
   part of: negative regulation of translational initiation [PMID 22578813]

Gene products: AKT1, AKT1S1, EIF4E, EIF4EBP1, MTOR, RPS6, RPS6KB1, RPS6KB2

Model: Phosphorylation of AKT1S1/PRAS40 in response to insulin, relieving AKT1S1/PRAS40 inhibitor activity (Human)